Possible Homo sapiens genes, matched automatically to the figure's text: EPO, TPO, MTOR

Caption: JAK-STAT signaling contributes to the pathogenesis of MPNs. Unregulated JAK-STAT signaling, leading to STAT-mediated hematopoiesis and activation of the PI3K/Akt/mTOR pathway, may result from a number of aberrations including point mutations JAK2 V617F, leading to constitutive activation of JAK2 kinase, and MPL W515L, an activating mutation of the thrombopoietin receptor. Number small molecule inhibitors of these pathways, including JAK, PI3K, and mTOR inhibitors, are in clinical development. Epo, erythropoietin; JAK, Janus kinase; mTOR, mammalian target of rapamycin; PI3K, phosphoinositide-3 kinase; STAT, signal transducer and activator of transcription; Tpo, thrombopoietin; -i, inhibitor.
Paper: Evolving Therapeutic Strategies for the Classic Philadelphia-Negative Myeloproliferative Neoplasms. Jason B. Kaplan, et al. EBioMedicine. 2016 Jan;3:17-25. PMC4739416, F1
Pathway figure: JAK-STAT signaling contributes to the pathogenesis of MPNs
